Release of sequestered calcium ion into cytosol by ITPR3 upon 1D-myo-inositol 1,4,5-trisphosphate binding (Human)
Organism: Homo sapiens
Type: Gene Ontology causal activity model
Gene products: ITPR3

Activities:
1. inositol 1,4,5-trisphosphate-gated calcium channel activity, enabled by ITPR3 [direct assay: PMID 37898605]
   calcium(2+) (located in endoplasmic reticulum lumen) => calcium(2+) (located in cytoplasm) [PMID 37898605]
   occurs in: endoplasmic reticulum membrane [GO_REF:0000024]
   part of: release of sequestered calcium ion into cytosol [PMID 32949214]
   small-molecule activator (+): 1D-myo-inositol 1,4,5-trisphosphate